Curated chemical-gene interactions, Comparative Toxicogenomics Database
Organism: Gallus gallus

The compound results in increased expression of mRNA:
- DIO3, NRGN (PMID 21212296)

Compound: perfluorobutanesulfonic acid (MeSH C539348)
